A KEGG ortholog group

Reactions catalysed:
- ATP + D-Fructose <=> ADP + D-Fructose 1-phosphate (R00866)
- ATP + Sedoheptulose <=> ADP + Sedoheptulose 1-phosphate (R03819)

Pathways:
- Fructose and mannose metabolism (map00051)
- Metabolic pathways (map01100)
- Microbial metabolism in diverse environments (map01120)

Functional classification:
- KEGG Orthology (KO) > Brite Hierarchies > Protein families: signaling and cellular processes > Exosome
- Enzymes > 2. Transferases > 2.7  Transferring phosphorus-containing groups > 2.7.1  Phosphotransferases with an alcohol group as acceptor > 2.7.1.3  this ortholog
- Exosome > Exosomal proteins > Exosomal proteins of other body fluids (saliva and urine)

The ortholog described above: ketohexokinase
KEGG ortholog K00846
Symbol: KHK
EC: 2.7.1.3

Genes in model organisms:
- Homo sapiens (human): KHK
- Mus musculus (house mouse): Khk
- Drosophila melanogaster (fruit fly): CG12289, CG7328, CG7335, CG7551
- Rattus norvegicus (rat): Khk
- Danio rerio (zebrafish): khk

Cross-references:
- GO: 0004454

References:
- Cirillo P et al. Ketohexokinase-dependent metabolism of fructose induces proinflammatory mediators in proximal tubular cells. J Am Soc Nephrol 20:545-53 (2009) doi:10.1681/ASN.2008060576
